# C-C motif chemokine receptors
Organism: Homo sapiens
Source: HGNC, mainclass

Members (10):
1. CCR1, CCR10, CCR2, CCR3, CCR4, CCR5, CCR6, CCR7, CCR8, CCR9